Sensory and sympathetic neural mechanisms regulating bone remodeling during OTM
Cellular and Molecular Neuro-Bone Cell Interactions Drive Alveolar Bone Remodeling During Orthodontic Mechanical Loading. Xinyi Fang, et al. Int J Biol Sci. 2026;22(6). PMC13050470, F5

Sensory and sympathetic neural mechanisms regulating bone remodeling during OTM. On the one hand, PGE2 promotes bone resorption by elevating the RANKL/OPG ratio. Concurrently, it may also promote bone formation by binding to the EP4 receptor on sensory nerves, which activates the CREB pathway in the VMH to inhibit sympathetic tone. In contrast, NSAIDs attenuate OTM by inhibiting COX, the enzyme essential for PGE2 synthesis. On the other hand, orthodontic force stimulates the release of NE and NPY from sympathetic nerves, which activate β2-AR and Y1R on OBs/PDLCs. Additionally, force elevates intracellular Ca2+ in PDLCs, which directedly upregulating β2-AR expression in these cells. Collectively, sympathetic signals increase the RANKL/OPG ratio, leading to alveolar bone resorption. Abbreviation: VMH: ventromedial hypothalamus; OB, osteoblast; OC, osteoclast; NSAIDs, nonsteroidal anti-inflammatory drugs

Automatic matches of the figure's words to Homo sapiens gene names (unchecked): TG, MT-CO1, NPY
